MNXR131837: protein-disulfide reductase (glutathione)

Reaction: mercaptoethanol (MNXM1093356) + glutathione disulfide (MNXM1371191) = Glutathionylated 2-mercaptoethanol (MNXM167835) + glutathione (MNXM490899)
Not balanced or not checked.
EC numbers: 1.8.4.2 (protein-disulfide reductase (glutathione))

The same reaction in each source database:
- SABIO-RK 13199: Reduced glutathione + Glutathionylated 2-mercaptoethanol = Oxidized glutathione + 2-Mercaptoethanol
